Organism: Escherichia coli K-12
EC: 6.2.1.30

## Function
Involved in catalytic activity. Catalyzes the activation of phenylacetic acid to phenylacetyl-CoA.

## Reactions catalysed
Phenylacetic acid + Adenosine triphosphate + Coenzyme A => Adenosine monophosphate + Pyrophosphate + Phenylacetyl-CoA

Enzyme or complex: phenylacetate-CoA ligase (Phenylacetate-coenzyme A ligase, paaK, UniProt P76085)